LRRC37B
Organism: Homo sapiens
Identifier: Q96QE4
Protein name: Leucine-rich repeat-containing protein 37B

Regulation collected from pathway and interaction resources:
FOXP3 (Forkhead box protein P3) regulates transcription of LRRC37B [HTRIdb; PMID 20554955]

Intercellular roles and location: cell surface, intracellular, plasma membrane transmembrane, transmembrane